One subsystem of Berzins2022 - Crypthecodinium cohnii medium scale model (BioModels MODEL2112300001), a genome-scale metabolic model of Crypthecodinium cohnii: 12 reactions.

1. CDP phosphohydrolase, EC 3.6.1.5
   H2O + CDP <-> Orthophosphate + CMP  (cytoplasm)
   Note: Included by getKEGGModelForOrganism (using HMMs)

2. CTP synthase  NH3, EC 6.3.4.2
   ATP + Ammonia + UTP <-> ADP + Orthophosphate + CTP  (cytoplasm)
   Note: Included by getKEGGModelForOrganism (using HMMs)

3. CTP synthase (glutamine), EC 6.3.4.2
   H2O + ATP + L-Glutamine + UTP <-> ADP + Orthophosphate + L-Glutamate + CTP  (cytoplasm)
   Note: Included by getKEGGModelForOrganism (using HMMs)

4. ATP:CDP phosphotransferase, EC 2.7.4.6
   ATP + CDP <-> ADP + CTP  (cytoplasm)
   Note: Included by getKEGGModelForOrganism (using HMMs)

5. Carbamoyl-phosphate synthase (glutamine-hydrolysing), EC 6.3.5.5
   H2O + 2 ATP + L-Glutamine + HCO3- <-> 2 ADP + Orthophosphate + L-Glutamate + Carbamoyl phosphate  (cytoplasm)
   Note: Included by getKEGGModelForOrganism (using HMMs)

6. UTP:uridine 5'-phosphotransferase, EC 2.7.1.48
   UTP + Uridine <-> UDP + UMP  (cytoplasm)
   Note: Included by getKEGGModelForOrganism (using HMMs)

7. UMP kinase, EC 2.7.4.4, 2.7.4.14, 2.7.4.22
   ATP + UMP <-> ADP + UDP  (cytoplasm)
   Note: Included by getKEGGModelForOrganism (using HMMs)

8. DCTP:uridine 5'-phosphotransferase, EC 2.7.1.48
   Uridine + dCTP <-> UMP + dCDP  (cytoplasm)
   Note: Included by getKEGGModelForOrganism (using HMMs)

9. ATP:uridine 5'-phosphotransferase, EC 2.7.1.48, 2.7.1.213
   ATP + Uridine <-> ADP + UMP  (cytoplasm)
   Note: Included by getKEGGModelForOrganism (using HMMs)

10. dTTP:uridine 5'-phosphotransferase, EC 2.7.1.48
   Uridine + dTTP <-> UMP + dTDP  (cytoplasm)
   Note: Included by getKEGGModelForOrganism (using HMMs)

11. dTTP nucleotidohydrolase, EC 3.6.1.5, 3.6.1.39
   H2O + dTTP <-> Orthophosphate + dTDP  (cytoplasm)
   Note: Included by getKEGGModelForOrganism (using HMMs)

12. Uridine ribohydrolase, EC 3.2.2.3
   H2O + Uridine <-> Uracil + D-Ribose  (cytoplasm)
   Note: Included by getKEGGModelForOrganism (using HMMs)

Subsystem: Pyrimidine metabolism